# Bulevirtide acetate
KEGG drug D11878
Also called: Hepcludex (TN)

## Properties
- Type: Modified peptide

## Efficacy
- Antiviral, Entry inhibitor

## Diseases
- Hepatitis delta virus infection

## Targets
- HDV antigen

## Classification
- Anatomical Therapeutic Chemical (ATC) classification > J ANTIINFECTIVES FOR SYSTEMIC USE > J05 ANTIVIRALS FOR SYSTEMIC USE > J05A DIRECT ACTING ANTIVIRALS > J05AX Other antivirals > J05AX28 Bulevirtide
- Antimicrobials > Antivirals > Entry, fusion or uncoating inhibitor > Hepatitis virus antigen
- New drug approvals in Europe [br08329.html] > European public assessment reports (EPAR) authorised medicine
- New drug approvals in the USA, Europe and Japan [br08328.html] > Approval dates by FDA, EMA and PMDA

## Comment
- ATC code: J05AX28
- Chemical structure group: DG03116

## Cross-references
- PubChem: 433774553
